Reaction: (3S)-2,3-epoxy-2,3-dihydrosqualene mutase (cyclizing, baccharis-oxide-forming)
KEGG reaction R09911

Equation
(S)-2,3-Epoxysqualene <=> Baccharis oxide

Compounds
* (S)-2,3-Epoxysqualene (C01054, C30H50O)
* Baccharis oxide (C20189, C30H50O)

Substrate-product pairs
* (S)-2,3-Epoxysqualene / Baccharis oxide (RC02716)

Enzymes
* baccharis oxide synthase (EC 5.4.99.51)

Cross-references
* RHEA: 31870
